Retinol binding protein 1, cellular (gene RBP1, UniProt Q58DG0, BMDBP01969)

Organism: Bos taurus
Type: enzyme
General function: Involved in lipid binding

Associated metabolites
Vitamin A